Regulation of cellular response to oxidative stress enabled by gorab Drer
Organism: Danio rerio
Type: Gene Ontology causal activity model

Activities:
1. activity of gorab [mutant phenotype: PMID 39234801]
   is causally upstream of or within regulation of cellular response to oxidative stress [mutant phenotype: PMID 39234801]

Gene products: gorab